Selenocysteinyl-tRNA(Sec) biosynthesis in Stutzerimonas stutzeri (strain A1501) (Pseudomonas stutzeri)

Class: Aminoacyl-tRNA biosynthesis

Sub-pathway: L-seryl-tRNA(Sec) from L-serine and tRNA(Sec)
Step 1 of 1: Serine--tRNA ligase, gene serS (PST_2289), UniProt A4VLU7, EC 6.1.1.11
  tRNA(Ser) + L-serine + ATP = L-seryl-tRNA(Ser) + AMP + diphosphate + H(+) [RHEA:12292]
  tRNA(Sec) + L-serine + ATP = L-seryl-tRNA(Sec) + AMP + diphosphate + H(+) [RHEA:42580]
  Location: Cytoplasm
  Evidence for the pathway: by sequence model

Sub-pathway: selenocysteinyl-tRNA(Sec) from L-seryl-tRNA(Sec) (bacterial route)
Step 1 of 1: L-seryl-tRNA(Sec) selenium transferase, gene selA (PST_0162), UniProt A4VFW8, EC 2.9.1.1
  L-seryl-tRNA(Sec) + selenophosphate + H(+) = L-selenocysteinyl-tRNA(Sec) + phosphate [RHEA:22728]
  Cofactors: pyridoxal 5'-phosphate
  Location: Cytoplasm
  Evidence for the pathway: by sequence model
